microRNA 199b
KEGG ortholog K17119
Symbol: MIR199B

Pathways
MicroRNAs in cancer (map05206)

Functional classification
KEGG Orthology (KO) > Brite Hierarchies > Protein families: signaling and cellular processes > Exosome
KEGG Orthology (KO) > Brite Hierarchies > RNA family > Non-coding RNAs
Exosome > Exosomal RNA > Exosomal RNA of hepatic cancer cells
Non-coding RNAs > Small non-coding RNA > Micro RNA

Genes in model organisms
Homo sapiens (human): MIR199B
Mus musculus (house mouse): Mir199b

References
Won KY et al. MicroRNA-199b-5p is involved in the Notch signaling pathway in osteosarcoma. Hum Pathol 44:1648-55 (2013) PMID:23574781
